IRF6 (interferon regulatory factor 6)
Homo sapiens, CollecTRI

Content: signed transcription factor to target gene interactions collected from curated and text-mined resources

Activated targets (3):
- CCL5 (C-C motif chemokine ligand 5): ExTRI, NTNU curated; PMID 24872416
- GRHL3 (grainyhead like transcription factor 3): ExTRI, NTNU curated; PMID 22931925
- OVOL1 (ovo like transcriptional repressor 1): GOA; PMID 21807998

Targets with no sign in the literature, counted as activated by default (13):
- NR1H4 (nuclear receptor subfamily 1 group H member 4): TRRUST; PMID 12525500
- NOS2 (nitric oxide synthase 2): ExTRI; PMID 21129360
- CXCL14 (C-X-C motif chemokine ligand 14): ExTRI; PMID 24872416
- IRF6 (interferon regulatory factor 6): ExTRI; PMID 21807998, 8634141, 9224621
- PLP1 (proteolipid protein 1): ExTRI; PMID 7692880
- MYD88 (MYD88 innate immune signal transduction adaptor): ExTRI; PMID 24872416
- IRAK1 (interleukin 1 receptor associated kinase 1): ExTRI; PMID 24872416
- TLR2 (toll like receptor 2): ExTRI; PMID 24872416
- CXCL8 (C-X-C motif chemokine ligand 8): ExTRI; PMID 24872416
- FGF23 (fibroblast growth factor 23): ExTRI; PMID 22393163
- CDKN2A (cyclin dependent kinase inhibitor 2A): HTRI; PMID 19340300
- BCL2 (BCL2 apoptosis regulator): ExTRI; PMID 21212266
- VIM (vimentin): ExTRI; PMID 22005459
